MNXR163498: jasmonoyl-L-amino acid,[reduced NADPH---hemoprotein reductase]:oxygen oxidoreductase (12-hydroxylating)

Reaction: [Reduced NADPH---hemoprotein reductase] (MNXM728239) + O2 (MNXM735438) + Jasmonoyl-L-amino acid (MNXM743677) = [Oxidized NADPH---hemoprotein reductase] (MNXM729103) + 12-Hydroxyjasmonoyl-L-amino acid (MNXM743688) + H2O (WATER)
Not balanced or not checked.
EC numbers: 1.14.14.48 (jasmonoyl-L-amino acid 12-hydroxylase)

The same reaction in each source database:
- KEGG R11806 (jasmonoyl-L-amino acid,[reduced NADPH---hemoprotein reductase]:oxygen oxidoreductase (12-hydroxylating)): Jasmonoyl-L-amino acid + [Reduced NADPH---hemoprotein reductase] + Oxygen <=> 12-Hydroxyjasmonoyl-L-amino acid + [Oxidized NADPH---hemoprotein reductase] + H2O
